# The Aerolysin Channel-forming Toxin (Aerolysin) Family (TC 1.C.4)

Transporter Classification Database family. Class 1: Channels/Pores; subclass 1.C: Pore-Forming Toxins (Proteins and Peptides). Superfamily: Aerolysin Superfamily. 26 transport systems.

1.C.4.1.1  Aerolysin (β-hemolysin; cytolytic enterotoxin) precursor (Parker et al., 1994). Upon transition from the prepore to pore, the aerolysin heptamer shows a unique concerted swirling movement, accompanied by a vertical collapse of the complex, ultimately leading to the insertion of a transmembrane beta-barrel (Degiacomi et al. 2013). Multiple conformational states lead to rotation of the core lysin to unleash the membrane spanning regions (Whisstock and Dunstone 2013). Monomer activation, dependent on proteolysis, is the rate-limiting step for pore formation (Bischofberger et al. 2016). Cryo-electron microscopy structures of three conformational intermediates and the final aerolysin pore provide insight into the conformational changes that allow pore formation. The structures reveal a protein fold consisting of two concentric beta-barrels, tightly kept together by hydrophobic interactions. This fold suggests a basis for the prion-like ultrastability of aerolysin pore and its stoichiometry (Iacovache et al. 2016). Amentoflavone acts against Aeromonas hydrophila infection by blocking the activity of aerolysin (Dong et al. 2025).
Example: Aerolysin precursor of Aeromonas hydrophila [Gram-negative bacteria of the Aeromonas family]
Substrates: molecule
Protein: aerA (P09167) - Aerolysin - Aeromonas hydrophila - 1 TMS - Secreted
Structures: 1PRE, 1Z52, 3C0M, 3C0N, 3C0O, 3G4N, 3G4O, 5jzh, 5JZT, 5JZW
PMIDs: 3584074, 3020368, 1382579, 8845373, 12219082, 7510043
Pfam: PF01117, PF03440

1.C.4.1.2  Aerolysin family beta-barrel pore-forming toxin of 443 aas and 1 N-terminal TMS.
Example: Toxin of Vibrio coralliilyticus
Protein: WP_172851889.1 - aerolysin family beta-barrel pore-forming toxin - Vibrio coralliilyticus - 1 TMS

1.C.4.1.3  Cytolytic protein enterolobin of 485 aas.
Example: Enterolobin of Enterolobium contortisiliquum (A57982) [Plants]
Protein: P81007 - Cytolytic protein enterolobin - Enterolobium contortisiliquum (Pacara earpod tree) (Mimosa contortisiliqua) - Secreted
Pfam: PF01117

1.C.4.2.1  α-Toxin forms large ion permeable (slightly anion-selective) pores with no lipid specificity. It induces rapid cell necrosis in many cell types (Knapp et al., 2009). The structure of the membrane-spanning domain has been solved (Melton et al. 2004).
Example: α-toxin of Clostridium septicum (BAC54147) [Gram-positive bacteria]
Protein: Q53482 - Alpha-toxin - Clostridium septicum - 1 TMS - Secreted
PMIDs: 7806374, 8200504
Pfam: PF01117

1.C.4.2.2  A β-pore-forming cytolysin, Biomphalysin of 572 aas. It is involved in Biomphalaria glabrata immune defense against Schistosoma mansoni (Galinier et al. 2013). Its binding properties have been studied (Wu et al. 2017).
Example: Biomphalysin of Biomphalaria glabrata (Bloodfluke planorb) (Freshwater snail)
Substrates: molecule
Protein: M1S2Y5 - Biomphalysin - Biomphalaria glabrata (Bloodfluke planorb)

1.C.4.3.1  Enterolobin Eukaryota Viridiplantae Enterolobin of Enterolobium contortisiliquum (A57982)
Substrates: molecule
PMIDs: 9367525, 7710657

1.C.4.4.1  Hydralysin (Sher et al., 2005; Zhang et al., 2003). Hydrolysins comprise a family of pore-forming proteins that are secreted into the gastrovascular cavity during feeding, probably helping in disintegration of the prey (Sher and Zlotkin 2009). Induces an immediate fast muscle contraction followed by flaccid paralysis when injected into blowfly larvae. The paralytic effect is lower in mice and fish. Has strong cytolytic activity against insect Sf9 cells and human HeLa cells. Binds to erythrocyte membranes and has weak hemolytic activity by mediating oligomerization and pore formation (Zhang et al. 2003; Sher et al. 2008).
Example: Hydralysin of Hydra viridis (Q86LR2) [Animals]
Substrates: molecule
Protein: Hln-1 (Q86LR2) - Hydralysin-1 - Hydra viridissima (Green hydra) (Chlorohydra viridissima) - Secreted
PMIDs: 12885226, 15824108

1.C.4.4.2  Spherulin 2A
Example: Acellular slime moldsSpherulin 2A of Physarum polycephalum (P09352)
Substrates: molecule
Protein: P09352 - Spherulin-2A - Badhamia polycephala (Many-headed slime mold) (Physarum polycephalum) - Secreted
PMIDs: 2830170

1.C.4.4.3  Hemolytic lectin LSLc exhibits hemolytic and hemagglutinating activities. The structure at 2.6 Å resolution has been determined (Mancheño et al., 2005). The protein is hexameric. The monomer (35kDa) consists of two distinct modules: an N-terminal lectin module (a β-trefoil scaffold) and a pore-forming module (composed of domains 2 and 4) which resemble the β-pore-forming domains of aerolysin and ε-toxin (Mancheño et al., 2005).
Example: LSLc of Laetiporus sulphureus (BAC78490) [Fungi]
Substrates: molecule
Protein: Q7Z8U9 - Hemolytic lectin LSLc - Laetiporus sulphureus - Secreted
PMIDs: 12900403

1.C.4.4.4  Parasporin-2 β-toxin (crystal structures are known) (Akiba et al., 2009; Akiba and Okumura 2016).
Example: Paraspora-2 of Bacillus thuringiensis (Q7WZI1) [Bacteria]
Substrates: molecule
Protein: Q7WZI1 - Crystal protein - Bacillus thuringiensis subsp. dakota
Structures: 2ZTB
PMIDs: 15026424, 19094993
Pfam: PF03318

1.C.4.4.5  Mosquitocidal toxin, Mpp46Ab, natural product of Bacillus thuringensis (Uniprot Q6AW28) also called parasporin-2Ab andCry46Ab, and synthetic construct of 304 aas; 84% identical to 1.C.4.4.4. Cry46Ab (Mpp46Ab) from Bacillus thuringiensis TK-E6 is a mosquitocidal toxin with an aerolysin-type architecture (Hayakawa et al. 2020). Cry46Ab mutants were constructed by targeting the putative transmembrane beta-hairpin region, showing that charged residues within the beta-hairpin control the flux of ions through channel pores and that channel-pore cation selectivity is correlated with insecticidal activity (Hayakawa et al. 2020). Pore cation selectivity is a major determinant of Bacillus thuringiensis Cry46Ab mosquitocidal activity (Hayakawa et al. 2020). The cryo-EM structure of the XaxAB pore complex from Xenorhabdus nematophila and the crystal structures of the soluble monomers of XaxA and XaxB have been determined (Schubert et al. 2018).. The structures revealed that XaxA and XaxB are built similarly and appear as heterodimers in the 12-15 subunits containing pore, classifying XaxAB as bi-component α-PFT. Major conformational changes in XaxB, including the swinging out of an amphipathic helix are responsible for membrane insertion. XaxA acts as an activator and stabilizer for XaxB that forms the actual transmembrane pore (Schubert et al. 2018). Two mutants, K155E and K155I, exhibited toxicity significantly higher than that of the wild-type toxin, and the cation selectivity was also increased (Miyazaki et al. 2023). The charge of residue 155 may not directly affect the cation selectivity of Mpp46Ab channel pores. Replacement of K(155) with glutamic acid or isoleucine may induce a similar conformational change in the region associated with the ion selectivity of the Mpp46Ab channel pores. Mutagenesis targeting the transmembrane beta-hairpin seems to be an effective strategy for enhancing the ion permeability of the channel pores and the resulting mosquito- larvicidal activity of Mpp46Ab (Miyazaki et al. 2023).
Example: Cry4Ab Toxin, synthetic construct
Substrates: cation, inorganic cation
Protein: BAW83526.1 - mosquitocidal toxin - synthetic construct

1.C.4.4.6  
Substrates: molecule
Protein: WGQ13753.1

1.C.4.5.1  The pore forming toxin-like protein, Hfr-2PlantsHfr-2 of Triticum aestivum (bread wheat) (AAW48295)
Substrates: molecule
Protein: Q4JEV5 - Pore-forming toxin-like protein Hfr-2 - Triticum aestivum (Wheat) - Secreted
Pfam: PF01117, PF07468

1.C.4.5.2  Fhb1 protein (PFT gene product) of 478 aas with two agglutinin domains followed by a DON (ETX/MTX2) domain that has the toxin activity (Rawat et al. 2016). Counteracts Fusarium head blight (FHB), caused by Fusarium graminearum, a devastating disease of wheat and barley. The fungicidal mechanism of glabridin, an isoflavane, a type of isoflavonoid, against Fusarium graminearum, showed that it acts on ergosterol synthesis-related proteins to destroy the integrity of the cell membrane, resulting in abnormal transmembrane transport and an increased membrane potential (Yang et al. 2021).
Example: Fhb1 of Triticum aestivum
Protein: AOZ21512 - AOZ21512.1 putative agglutinin protein - Triticum aestivum

1.C.4.5.3  Amaranthin agglutinin of 304 aas and 0 TMSs. The x-ray structure at 2.2 Å resolution of the homodimeric protein is available (1JLX) (Transue et al. 1997) Sequences containing amaranthin domains are widely distributed in plants (Dang et al. 2017).
Example: Amaranthin agglutinin of Amaranthus caudatus (Love-lies-bleeding) (Inca-wheat)
Protein: Q71QF2 - Agglutinin - Amaranthus caudatus (Love-lies-bleeding)
Structures: 1JLX, 1JLY

1.C.4.5.4  
Protein: WP_343380007.1

1.C.4.6.1  Natterin-3 precursor (venom gland protein) of 364 aas and 1 N-terminal TMS possibly plus 1 - 3 semi-hydrophobic TMSs. See family description for details about the Natterin family (Lima et al. 2021).
Example: Natterin-3 precursor of Thalassophryne nattereri (AAU11824) [Animals]
Substrates: molecule
Protein: Q66S17 - Natterin-3 - Thalassophryne nattereri (Copper Joe toadfish) - Secreted
PMIDs: 16054523

1.C.4.6.2  Natterin-like precursor of 315 aas from zebra fish, Dln1 or Aep1. Aep1 is an innate immune molecule that prevents zebrafish from bacterial infections. Thus, Aep1 may be a pro-inflammatory protein that triggers the antimicrobial immune responses (Chen et al. 2018).
Example: Natterin-like protein of Danio rerio [Animals]
Substrates: molecule
Protein: jac4 (E9QIV8) - Uncharacterized protein - Danio rerio (Zebrafish)

1.C.4.6.3  
Substrates: molecule
Protein: XP_038742621.1

1.C.4.7.1  The Bin binary toxin, BinAB. BinA is a toxic P42 protein (protein of 42 KDa) of 362 aas. The 3-d structure of BinB (448 aas; 1.75 Å resolution) is available; it has two domains, an N-terminal sugar-binding lectin-like domain, and a C-terminal aerolysin-like β-barrel pore-forming domain. Although it shows low sequence identity with other members of the family, it is a member of the Aerolysin Family (Srisucharitpanit et al. 2014). Protoxin subunits only form monomers, but in vitro activated toxin forms heterodimers. Maximal toxicity to mosquito larvae is achieved when the two subunits, BinA and BinB, are in a 1:1 molar ratio (Surya et al. 2016). An aromatic residue cluster in the C-terminal domain of BinB is critical for toxin insertion in membranes (Chooduang et al. 2018).
Example: BinAB of Lysinibacillus (Bacillus) sphaericus BinA (P81935) BinB (P10565) [Firmicutes]
Substrates: molecule
Proteins: P81935 - P42 component of the binary toxin - Lysinibacillus sphaericus; binB (P10565) - Binary larvicide subunit BinB - Lysinibacillus sphaericus (Bacillus sphaericus)
Structures: 5FOY, 5FOZ, 5G37

1.C.4.7.2  Cry35 of 385 aas. Shares a common strucure with ε-toxin, ETX (Moar et al. 2016).
Example: Cry35 of Bacillus thuringiensis
Substrates: molecule
Protein: Q939R4 - 43.8 kDa insecticidal crystal protein - Bacillus thuringiensis

1.C.4.7.3  Toxin of 380 aas and 1 N-terminal TMS.
Example: Toxin of Bacillus thuringiensis serovar aizawai str. Hu4-2
Substrates: ion
Protein: ETE90049.1 - toxin - Bacillus thuringiensis serovar aizawai str. Hu4-2 - 1 TMS

1.C.4.8.1  Cellular endolysosome-modulating aerolysin-like pore-forming protein, ALP1, of 156 aas (Wang et al. 2020). The protein shows sequence similarity in its N-terminal half with family 1.C.73 members and in its C-terminal half with family 1.C.4 members. βγ-CAT is a complex of an ALP (BmALP1) and a trefoil factor (BmTFF3) in the firebelly toad (Bombina maxima). It is a secreted endogenous pore-forming protein that modulates the biochemical properties of endolysosomes by inducing pore formation. BmALP3, a paralog of BmALP1 that lacks membrane pore-forming capacity, like BmALP1, has a conserved cysteine in its C-terminal regions. BmALP3 is readily oxidized to a disulfide bond-linked homodimer, and this homodimer can oxidize BmALP1 via disulfide bond exchange, resulting in the dissociation of βγ-CAT subunits and elimination of its biological activity. BmALP3 senses environmental oxygen tension in vivo, leading to modulation of βγ-CAT activity. This C-terminal cysteine site is well conserved in numerous vertebrate ALPs, suggesting that it is a regulatory ALP (BmALP3) that modulates the activity on the active ALP (BmALP1) in a redox-dependent manner (Wang et al. 2020). An aerolysin-like pore-forming protein complex targets viral envelope to inactivate herpes simplex virus type 1 (Liu et al. 2021).
Example: ALP of Bombina maxima (firebelly toad)
Substrates: molecule
Protein: 6LH8_A - A Chain A, aerolysin-like protein - Bombina maxima

1.C.4.8.2  Epidermal differentiation-specific protein, EDP, of 335 aas.
Example: EDP of Cynops pyrrhogaster (Japanese firebelly newt)
Protein: P46058 - Epidermal differentiation-specific protein - Cynops pyrrhogaster (Japanese fire-bellied newt) (Molge pyrrhogaster)

1.C.4.8.3  Epidermal differentiation-specific protein-like, EDP-L, of 341 aas.
Example: EDP-L of Erpetoichthys calabaricus (reedfish)
Protein: XP_028664059.1 - epidermal differentiation-specific protein-like - Erpetoichthys calabaricus

1.C.4.8.4  Epidermal differentiation-specific protein, EDP, of 406 aas.
Example: EDP of Bagarius yarrelli (goonch)
Protein: TSL61117.1 - Epidermal differentiation-specific protein - Bagarius yarrelli